avenanthramide biosynthesis (MetaCyc pathway; reactions matched in BKMS-react)

1. L-phenylalanine = trans-cinnamate + NH3
   enzyme: aspartate ammonia-lyase (EC 4.3.1.1) [Escherichia coli K-12 aspA; Bacillus subtilis subsp. subtilis str. 168 ansB]; tyrosine ammonia-lyase (EC 4.3.1.23); phenylalanine ammonia-lyase (EC 4.3.1.24) [Arabidopsis thaliana PAL1, PAL2, PAL3, PAL4]; phenylalanine/tyrosine ammonia-lyase (EC 4.3.1.25); L-tryptophan ammonia lyase (EC 4.3.1.31)
   note: natural substrates
   ids: KEGG R00697; MetaCyc PHENYLALANINE-AMMONIA-LYASE-RXN; SABIO-RK 1076; BRENDA BR3427
2. 4-coumaroyl-CoA + shikimate = CoA + 4-coumaroylshikimate
   enzyme: shikimate O-hydroxycinnamoyltransferase (EC 2.3.1.133) [Arabidopsis thaliana HST]; rosmarinate synthase (EC 2.3.1.140); quinate O-hydroxycinnamoyltransferase (EC 2.3.1.99)
   note: natural substrates
   ids: KEGG R02416; MetaCyc 2.3.1.133-RXN; SABIO-RK 2354; BRENDA BR43994
3. caffeoyl-CoA + shikimate = CoA + 5-O-caffeoylshikimate
   enzyme:  (EC 2.3.1); shikimate O-hydroxycinnamoyltransferase (EC 2.3.1.133) [Arabidopsis thaliana HST]; quinate O-hydroxycinnamoyltransferase (EC 2.3.1.99)
   note: natural substrates
   ids: KEGG R07433; MetaCyc RXN-2621; SABIO-RK 15620; BRENDA BS320440
4. (E)-4-coumaroyl-CoA + 5-hydroxyanthranilate = avenanthramide A + CoA
   enzyme: hydroxycinnamoyl-CoA:5-hydroxyanthranilate N-hydroxycinnamoyltransferase (EC 2.3.1.302)
   note: natural substrates
   ids: MetaCyc RXN-21512; BRENDA BR53231
5. Caffeoyl-CoA + 5-Hydroxyanthranilate <=> Avenanthramide C + CoA
   enzyme: hydroxycinnamoyl-CoA:5-hydroxyanthranilate N-hydroxycinnamoyltransferase (EC 2.3.1.302)
   note: natural substrates
   ids: MetaCyc RXN-21513; BRENDA BR53232
6. S-adenosyl-L-methionine + avenanthramide C = avenanthramide B + S-adenosyl-L-homocysteine + H+
   enzyme: caffeoyl-CoA O-methyltransferase (EC 2.1.1.104) [Arabidopsis thaliana At1g67980, At4g26220, CCOAOMT1]
   note: natural substrates
   ids: MetaCyc RXN-21514
7. trans-5-O-(4-coumaroyl)shikimate + reduced [NADPH-hemoprotein reductase] + dioxygen = 5-O-caffeoylshikimate + oxidized [NADPH-hemoprotein reductase] + H2O
   enzyme: 5-O-(4-coumaroyl)-D-quinate 3'-monooxygenase (EC 1.14.14.96)
   note: natural substrates, generic, protein
   ids: MetaCyc RXN-2581
8. cinnamate + dioxygen + reduced [NADPH-hemoprotein reductase] = 4-coumarate + H2O + oxidized [NADPH-hemoprotein reductase]
   enzyme: trans-cinnamate 4-monooxygenase (EC 1.14.14.91) [Arabidopsis thaliana CYP73A5]
   note: natural substrates, generic, protein
   ids: MetaCyc TRANS-CINNAMATE-4-MONOOXYGENASE-RXN
9. ATP + 4-coumarate + CoA = AMP + diphosphate + 4-coumaroyl-CoA
   enzyme: 4-coumarate-CoA ligase (EC 6.2.1.12) [Arabidopsis thaliana 4CL1, 4CL2, 4CL3, 4CL4, 4CLL1, 4CLL2, 4CLL3, 4CLL6, 4CLL8]; medium-chain acyl-CoA ligase (EC 6.2.1.2) [Homo sapiens ACSM2A, ACSM2B, ACSF2, ACSL3, ACSL6, ACSM1, ACSM3, ACSM4, ACSM5, ACSM6; Mus musculus Acsf2, Acsl3, Acsl6, Acsm1, Acsm2, Acsm3, Acsm4, Acsm5; Arabidopsis thaliana AAE11, AAE7]; phenylacetate-CoA ligase (EC 6.2.1.30) [Escherichia coli K-12 paaK]
   note: natural substrates
   ids: KEGG R01616; MetaCyc 4-COUMARATE--COA-LIGASE-RXN; SABIO-RK 1761; BRENDA BR63
Gene names in square brackets are Swiss-Prot proteins with that EC number.